Complex: Interleukin-22 receptor-ligand complex
Organism: Homo sapiens
Complex Portal accession: CPX-10306
Also called: IL22:IL10RB2:IL22R complex; IL22: D21S66:IL22RA1 complex; IL22:D21S58:IL22RA1 complex; IL22:CRFB4:IL22RA1 complex; ZCYTO18:IL10RB:L22RA1 complex; ILTIF:IL10RB:IL22RA1 complex
Assembly: Heterotrimer

Transmembrane proinflammatory cytokine receptor complex. Primarily impacts non-hematopoietic epithelial cells and fiborblasts where it has a profound impact on tissue regeneration post injury. IL22 function is regulated by the restricted expression of its receptor, IL22RA1 on epithelial cells and some monoctyic subsets. IL22RA2 (Q969J5), a soluble form of IL22RA1 also binds IL22 and antagonize the effector functions of IL22. IL22 signals through the JAK-STAT pathway, utilizing JAK1/Tyk2 and primarily STAT3, but it can also activate the MAPK pathways. Elevated levels of IL22 expression have been implicated in the pathology of malignancy and psoriasis.

Properties: IL22 consists of a compact bundle of six anti-parallel alpha-helices. The extracellular IL22R1 chain contains two FBN-III type domains connected by a small helix. Each FBN-III domain is formed by a sandwich of two anti-parallel 7-stranded beta-sheets. IL22R1 contacts IL22 using five receptor binding loops, creating an extensive network of hydrogen bonds at the interface. It is thought that initial binding of IL22 to IL22RA1 induces a conformational change that enables secondary binding to IL10RB to initiate downstream signalling in a two-step manner.

Gene Ontology: interleukin-22 receptor activity (GO:0042018); acute-phase response (GO:0006953); receptor complex (GO:0043235)

Components:
1. IL10RB (Interleukin-10 receptor subunit beta, UniProt Q08334), 1 copy
2. IL22RA1 (Interleukin-22 receptor subunit alpha-1, UniProt Q8N6P7), 1 copy
3. IL22 (Interleukin-22, UniProt Q9GZX6), 1 copy

PDB structures: 3DGC, 3DLQ
Evidence: physical interaction evidence used in manual assertion (ECO:0000353); intact:EBI-11302637
References: PMID 25706098, PMID 17204547, PMID 29075900